Triumvirate of NFKB, inflammation and cytokine storm in COVID-19
The triumvirate of NF-κB, inflammation and cytokine storm in COVID-19. Ali Attiq, et al. Int Immunopharmacol. 2021 Dec;101:108255-108255. PMC8516728, F1

Canonical and non-canonical NF-κB pathways. Under resting states, inhibitory IκB proteins are bound to NF-κB dimers, which restrict the complexes of NF-κB to the cytoplasm. Stimulus-dependent degradation takes place through phosphorylation of IκB proteins by IκB kinase (IKK) complex, which consists of two catalytically active kinases, IKKα and IKKβ, and the regulatory subunit IKKγ (NEMO). Once phosphorylated, IκB proteins undergo extensive ubiquitination and proteasomal degradation, which sets the bound NF-κB dimers free for nuclear translocation. NF-κB signalling is divided into canonical and non-canonical pathways. The induction of the canonical pathway, which is represented as TNFR1 signalling (left), mainly involves physiological NF-κB stimulus, including tumour necrosis factor (TNF), IL‑1 and Toll-like receptor ligands, such as lipopolysaccharide (LPS). Stimulus-induced IκBα phosphorylation takes place in IKKβ- and NEMO-dependent manner, which allows the p65 and p50-containing heterodimers to translocate into the nucleus. The activation of this pathway significantly upregulates the expression of genes involved in inflammation, angiogenesis, cell proliferation and metastasis. On the contrary, the non-canonical pathway (right) can be stimulated by specific TNF family cytokines, including lymphotoxin β (LT-β), B cell-activating factor of the TNF family (BAFF), CD40+ligand (CD40+ L) and receptor activator of NF‑κB ligand (RANKL). IKKα-derived p100 phosphorylation takes place in RelB dependent manner that results in the production of transcriptionally active p52-RelB complexes and activation of this pathway. The non-canonical pathway is involved in the induction of genes associated with B cell survival and maturation, tumour microenvironment, differentiation, secondary lymphoid organ development and maintenance.

Candidate Homo sapiens genes, from OCR of the figure and alias matching: IK, TNF, RELB
Candidate Mus musculus genes, from OCR of the figure and alias matching: Ik, ba, Tnf, lt, Relb
